Pathway: dTTP biosynthesis
Organism: Francisella tularensis subsp. tularensis (strain WY96-3418)

Class: Pyrimidine metabolism

Member: Thymidylate synthase, gene thyA (FTW_0717), UniProt A4IXE8, EC 2.1.1.45
  dUMP + (6R)-5,10-methylene-5,6,7,8-tetrahydrofolate = 7,8-dihydrofolate + dTMP [RHEA:12104]
  Location: Cytoplasm
  Evidence for the pathway: by sequence model
